# MAX dimerization proteins
Organism: Homo sapiens
Source: HGNC, mainclass

Members (7):
1. MGA, MLX, MNT, MXD1, MXD3, MXD4, MXI1